MNXR179282: 2.1.1.19-RXN

Reaction: (6S)-5,6,7,8-tetrahydrofolate (MNXM1103936) + trimethylsulfonium (MNXM2438) = (6S)-5-methyl-5,6,7,8-tetrahydrofolate (MNXM1363963) + CPD-7670 (MNXM507060)
Not balanced or not checked.
Compounds:
- (6S)-5,6,7,8-tetrahydrofolate (MNXM1103936; chebi:57453), C19H21N7O6, charge -2, SMILES NC1=NC2=C(N[C@@H](CNC3=CC=C(C(=O)N[C@@H](CCC(=O)[O-])C(=O)[O-])C=C3)CN2)C(=O)N1
- trimethylsulfonium (MNXM2438; chebi:17434), C3H9S, charge 1, SMILES C[S+](C)C
- (6S)-5-methyl-5,6,7,8-tetrahydrofolate (MNXM1363963; chebi:18608), C20H23N7O6, charge -2, SMILES CN1C2=C(N=C(N)NC2=O)NC[C@@H]1CNC1=CC=C(C(=O)N[C@@H](CCC(=O)[O-])C(=O)[O-])C=C1
- CPD-7670 (MNXM507060; seedM:cpd29737)
EC numbers: 2.1.1.19 (trimethylsulfonium--tetrahydrofolate N-methyltransferase)

The same reaction in each source database:
- ModelSEED rxn30572 (2.1.1.19-RXN; reac_48): Tetrahydrofolate + Trimethylsulfonium = 5-Methyltetrahydrofolate + CPD-7670
